Relations of Homo sapiens SHARPIN in Comparative Toxicogenomics Database, through Pathway Commons

SHARPIN is affected by FR900359 [PMID 37730182]; Resveratrol [PMID 23557933]; acrylamide [PMID 32763439]; caffeine [PMID 35688186]; cannabidiol [PMID 31801206]; doxorubicin [PMID 29803840]; ozone [PMID 35430440]; pinostrobin [PMID 37777166]; valproic acid [PMID 29154799].